A compound

Properties:
Formula: C15H26O
Exact mass: 222.1984
Mol weight: 222.3663

Reactions:
trans,trans-Farnesyl diphosphate + H2O <=> this compound + Diphosphate (R11839, EC 4.2.3.174)

Name of this compound: (2E,6E)-Hedycaryol
KEGG compound C21698
Also called: (1E,4E,7R)-Germacra-1(10),4-dien-11-ol

Cross-references:
PubChem: 350078275
